Pimivalimab (USAN)
KEGG drug D12143

Properties
* Formula: C6400H9844N1684O2020S48
* Exact mass: 144146.5932
* Mol weight: 144235.92
* Type: Peptide Monoclonal antibody
* Sequence: (Heavy chain) QVQLVQSGAE VKKPGASVKV SCKASGYTFP SYYMHWVRQA PGQGLEWMGI INPEGGSTAY AQKFQGRVTM TRDTSTSTVY MELSSLRSED TAVYYCARGG TYYDYTYWGQ GTLVTVSSAS TKGPSVFPLA PCSRSTSEST AALGCLVKDY FPEPVTVSWN SGALTSGVHT FPAVLQSSGL YSLSSVVTVP SSSLGTKTYT CNVDHKPSNT KVDKRVESKY GPPCPPCPAP EFLGGPSVFL FPPKPKDTLM ISRTPEVTCV VVDVSQEDPE VQFNWYVDGV EVHNAKTKPR EEQFNSTYRV VSVLTVLHQD WLNGKEYKCK VSNKGLPSSI EKTISKAKGQ PREPQVYTLP PSQEEMTKNQ VSLTCLVKGF YPSDIAVEWE SNGQPENNYK TTPPVLDSDG SFFLYSRLTV DKSRWQEGNV FSCSVMHEAL HNHYTQKSLS LSLG (Light chain) DIQMTQSPST LSASVGDRVT ITCRASQSIS SWLAWYQQKP GKAPKLLIYE ASSLESGVPS RFSGSGSGTE FTLTISSLQP DDFATYYCQQ YNSFPPTFGG GTKVEIKRTV AAPSVFIFPP SDEQLKSGTA SVVCLLNNFY PREAKVQWKV DNALQSGNSQ ESVTEQDSKD STYSLSSTLT LSKADYEKHK VYACEVTHQG LSSPVTKSFN RGEC (Disulfide bridge: H22-H96, H132-H214, H145-H201, H224-H'224, H227-H'227, H259-H319, H365-H423, H'22-H'96, H'132-H'214, H'145-H'201, H'259-H'319, H'365-H'423, L23-L88, L134-L194, L'23-L'88, L'134-L'194)

Efficacy
* Antineoplastic, Immune checkpoint inhibitor, Anti-PD-L1 antibody

Targets
* PDL1 (CD274)

Pathways of the targets
* Cell adhesion molecules (hsa04514)
* PD-L1 expression and PD-1 checkpoint pathway in cancer (hsa05235)

Class
* Antineoplastic
* DG02938  Immune checkpoint inhibitor

Classification
* Drug groups > Antineoplastic > DG02938  Immune checkpoint inhibitor
* Target-based classification of drugs > Cell surface molecules and ligands > Other cell surface molecules > Immune checkpoints > PDL1 (CD274)

Cross-references
* CAS: 2293951-22-9
* PubChem: 497620556
